Text mining of the figure suggests these Homo sapiens genes: RAF1, MAPK1, PIK3CA, PIK3R6, PIK3R5, PIK3R4, FFAR1, PIK3CB, SRC, MAPK3, RPS6KB1, RPS6KB2, MAP2K1, HRAS, AKT2, PIK3CG, NRAS, PRKAR2B, PIK3CD, KRAS, RPTOR, AKT3, MTOR, PRKACB, PRKACA, PIK3R3, AKT1, PRKAR2A, PRKAR1A, MAP2K2, PRKACG, PRKAR1B

Caption: Schematic drawing of FFAR1-stimulated signaling cascade of ERK and Akt in HASM cells. Gi-coupled FFAR1 inhibits adenylyl cyclase activity, which inhibits cAMP production. Reduced cAMP production leads to decreased PKA activity. The decreased PKA activity in turn relieves the inhibitory effect of PKA on c-Raf, thus potentiating the c-Raf/MEK/ERK signaling. Both the Gαq subunit and Gβγ subunit, which is dissociated from both Gi and Gq following FFAR1 activation, contribute to ERK phosphorylation, although the signaling pathway does not involve PLC-β, PKC, or Src. Gi-coupled FFAR1 also activates the PI3K/Akt pathway, which is mediated through Gαi/ras/Src signaling. The MEK/ERK pathway directly induces cell proliferation, and the PI3K/Akt pathway induces p70S6K phosphorylation via mTORC1. The MEK/ERK pathway also cross activates mTORC1 and induces phosphorylation of p70S6K. p70S6K phosphorylates S6 ribosomal protein and leads to HASM cell proliferation.
Paper: The free fatty acid receptor 1 promotes airway smooth muscle cell proliferation through MEK/ERK and PI3K/Akt signaling pathways. Atsuko Matoba, et al. Am J Physiol Lung Cell Mol Physiol. 2018 Mar 1;314(3):L333-L348. PMC5900353, Fig. 11
Pathway figure: Schematic drawing of FFAR1-stimulated signaling cascade of ERK and Akt in HASM cells
